EC 2.7.1.143: diphosphate-purine nucleoside kinase

Other names: diphosphate-dependent nucleoside kinase; pyrophosphate-dependent nucleoside kinase; pyrophosphate-purine nucleoside kinase
Class: Transferases (EC 2.-.-.-) > Transferring phosphorus-containing groups (EC 2.7.-.-) > Phosphotransferases with an alcohol group as acceptor (EC 2.7.1.-)
Reaction catalysed:
- diphosphate + a purine nucleoside = phosphate + a purine mononucleotide
Comments:
- The enzyme from the Acholeplasma class of Mollicutes catalyzes the conversion of adenosine, guanosine and inosine to AMP, GMP and IMP.
- ATP cannot substitute for diphosphate as a substrate.
